N-Acetyl-alpha-D-glucosaminyl-(1->4)-beta-D-glucuronosyl-(1->4)-N- acetyl-alpha-D-glucosaminylproteoglycan (cpd14491) in ModelSEED biochemistry

formula C22H34N2O17R, charge -1, mass 599.0; SMILES *O[C@H]1O[C@H](CO)[C@@H](O[C@@H]2O[C@H](C(=O)[O-])[C@@H](O[C@H]3O[C@H](CO)[C@@H](O)[C@H](O)[C@H]3NC(C)=O)[C@H](O)[C@H]2O)[C@H](O)[C@H]1NC(C)=O

Synonyms: N-Acetyl-alpha-D-glucosaminyl-(1->4)-beta-D-glucuronosyl-(1->4)-N-acetyl-alpha-D-glucosaminylproteoglycan; N-acetyl-alpha-D-glucosaminyl-(1->4)-beta-D-glucuronosyl-(1->4)-N-acetyl-alpha-D-glucosaminylproteoglycan

KEGG C15574

Formed in:
- UDP-N-acetylglucosamine + beta-D-Glucuronosyl-(1->4)-N-acetyl-alpha-D-glucosaminylproteoglycan <=> UDP + H+ + N-Acetyl-alpha-D-glucosaminyl-(1->4)-beta-D-glucuronosyl-(1->4)-N- acetyl-alpha-D-glucosaminylproteoglycan (rxn07239, EC 2.4.1.224)
- UDP-N-acetylglucosamine + beta-D-Glucuronosyl-(1->4)-N-acetyl-alpha-D-glucosaminylproteoglycan + Heparan-glucuronate-terminal <=> UDP + N-Acetyl-alpha-D-glucosaminyl-(1->4)-beta-D-glucuronosyl-(1->4)-N- acetyl-alpha-D-glucosaminylproteoglycan + Heparan-NAc-glucosaminide (rxn27516, EC 2.4.1.224)